MNXR164071: reaction in the MetaNetX namespace

Reaction: a [TtuD protein]-L-cysteine (MNXM1089853) + an [L-cysteine desulfurase]-S-sulfanyl-L-cysteine (MNXM146527) = a [TtuD protein]-S-sulfanyl-L-cysteine (MNXM1089854) + an [L-cysteine desulfurase]-L-cysteine (MNXM146528)
Mass and charge balanced.
EC numbers: 2.8.1.M4

The same reaction in each source database:
- MetaCyc RXN-18770: an [L-cysteine desulfurase]-S-sulfanyl-L-cysteine + a [TtuD protein]-L-cysteine => an [L-cysteine desulfurase]-L-cysteine + a [TtuD protein]-S-sulfanyl-L-cysteine
